Peptidoglycan biosynthesis in Mycolicibacterium paratuberculosis (strain ATCC BAA-968 / K-10) (Mycobacterium paratuberculosis)

Class: Cell wall biogenesis

Member: D-alanine--D-alanine ligase, gene ddl (MAP_3019c), UniProt Q73VJ4, EC 6.3.2.4
  2 D-alanine + ATP = D-alanyl-D-alanine + ADP + phosphate + H(+) [RHEA:11224]
  Cofactors: Mg(2+), Mn(2+)
  Location: Cytoplasm
  Evidence for the pathway: by sequence model
Member: Phospho-N-acetylmuramoyl-pentapeptide-transferase, gene mraY (MAP_1900c), UniProt Q73YQ5, EC 2.7.8.13
  UDP-N-acetyl-alpha-D-muramoyl-L-alanyl-gamma-D-glutamyl-meso-2,6-diaminopimeloyl-D-alanyl-D-alanine + di-trans,octa-cis-undecaprenyl phosphate = di-trans,octa-cis-undecaprenyl diphospho-N-acetyl-alpha-D-muramoyl-L-alanyl-D-glutamyl-meso-2,6-diaminopimeloyl-D-alanyl-D-alanine + UMP [RHEA:28386]
  Cofactors: Mg(2+)
  Location: Cell membrane; Multi-pass membrane protein
  Evidence for the pathway: by sequence model
Member: UDP-N-acetylglucosamine 1-carboxyvinyltransferase, gene murA (MAP_2447c), UniProt Q73X63, EC 2.5.1.7
  phosphoenolpyruvate + UDP-N-acetyl-alpha-D-glucosamine = UDP-N-acetyl-3-O-(1-carboxyvinyl)-alpha-D-glucosamine + phosphate [RHEA:18681]
  Location: Cytoplasm
  Evidence for the pathway: by sequence model
Member: UDP-N-acetylenolpyruvoylglucosamine reductase, gene murB (MAP_3975), UniProt Q73SU8, EC 1.3.1.98
  UDP-N-acetyl-alpha-D-muramate + NADP(+) = UDP-N-acetyl-3-O-(1-carboxyvinyl)-alpha-D-glucosamine + NADPH + H(+) [RHEA:12248]
  Cofactors: FAD
  Location: Cytoplasm
  Function: Cell wall formation.
  Evidence for the pathway: by sequence model
Member: UDP-N-acetylmuramate--L-alanine ligase, gene murC (MAP_1896c), UniProt P61681, EC 6.3.2.8
  UDP-N-acetyl-alpha-D-muramate + L-alanine + ATP = UDP-N-acetyl-alpha-D-muramoyl-L-alanine + ADP + phosphate + H(+) [RHEA:23372]
  Location: Cytoplasm
  Evidence for the pathway: by sequence model
Member: UDP-N-acetylmuramoylalanine--D-glutamate ligase, gene murD (MAP_1899c), UniProt Q73YQ6, EC 6.3.2.9
  UDP-N-acetyl-alpha-D-muramoyl-L-alanine + D-glutamate + ATP = UDP-N-acetyl-alpha-D-muramoyl-L-alanyl-D-glutamate + ADP + phosphate + H(+) [RHEA:16429]
  Location: Cytoplasm
  Evidence for the pathway: by sequence model
Member: UDP-N-acetylmuramoyl-L-alanyl-D-glutamate--2,6-diaminopimelate ligase, gene murE (MAP_1902c), UniProt Q73YQ3, EC 6.3.2.13
  UDP-N-acetyl-alpha-D-muramoyl-L-alanyl-D-glutamate + meso-2,6-diaminopimelate + ATP = UDP-N-acetyl-alpha-D-muramoyl-L-alanyl-gamma-D-glutamyl-meso-2,6-diaminopimelate + ADP + phosphate + H(+) [RHEA:23676]
  Cofactors: Mg(2+)
  Location: Cytoplasm
  Evidence for the pathway: by sequence model
Member: UDP-N-acetylglucosamine--N-acetylmuramyl-(pentapeptide) pyrophosphoryl-undecaprenol N-acetylglucosamine transferase, gene murG (MAP_1897c), UniProt Q73YQ8, EC 2.4.1.227
  di-trans,octa-cis-undecaprenyl diphospho-N-acetyl-alpha-D-muramoyl-L-alanyl-D-glutamyl-meso-2,6-diaminopimeloyl-D-alanyl-D-alanine + UDP-N-acetyl-alpha-D-glucosamine = di-trans,octa-cis-undecaprenyl diphospho-[N-acetyl-alpha-D-glucosaminyl-(1->4)]-N-acetyl-alpha-D-muramoyl-L-alanyl-D-glutamyl-meso-2,6-diaminopimeloyl-D-alanyl-D-alanine + UDP + H(+) [RHEA:31227]
  Location: Cell membrane; Peripheral membrane protein; Cytoplasmic side
  Function: Cell wall formation. Catalyzes the transfer of a GlcNAc subunit on undecaprenyl-pyrophosphoryl-MurNAc-pentapeptide (lipid intermediate I) to form undecaprenyl-pyrophosphoryl-MurNAc-(pentapeptide)GlcNAc (lipid intermediate II).
  Evidence for the pathway: by sequence model
Member: Glutamate racemase, gene murI (MAP_2424c), UniProt Q73X85, EC 5.1.1.3
  L-glutamate = D-glutamate [RHEA:12813]
  Function: Provides the (R)-glutamate required for cell wall biosynthesis.
  Evidence for the pathway: by sequence model
